# Cntnap1
Organism: Mus musculus
Protein name: Contactin-associated protein 1

Ligands in cell-cell communication lists:
- Rtn4 (Reticulon-4): listed by Baccin 2020, Cain 2020, CellTalkDB, ConnectomeDB2025, LIANA mouse consensus, NicheNet v1, OmniPath ligrecextra, Skelly 2018; inferred from the human pair; predicted; membrane ligand; curators' verdict: not expressed; PMID 14592966
- Nfasc (Neurofascin): listed by ConnectomeDB2025, NicheNet v1; inferred from the human pair; PMID 31501903
- Nlgn1 (Neuroligin-1): listed by NicheNet v1; predicted